# alpha-1,3-mannosyltransferase
KEGG ortholog K13690
Symbol: CMT1
EC: 2.4.1.-
